MNXR172658: reaction in the MetaNetX namespace

Reaction: beta-alanine [side 1] + Na(+) [side 1] + chloride [side 1] = beta-alanine [side 2] + Na(+) [side 2] + chloride [side 2]
Mass and charge balanced. Transport between compartments.
Compounds:
- beta-alanine (MNXM144; chebi:57966), C3H7NO2, charge 0, SMILES [NH3+]CCC(=O)[O-]
- Na(+) (MNXM27; chebi:29101), Na, charge 1, SMILES [Na+]
- chloride (MNXM735978; chebi:17996), Cl, charge -1, SMILES [Cl-]

The same reaction in each source database:
- SABIO-RK 14845: Na+ [inside] + Cl- [inside] + beta-Alanine [inside] <=> Na+ [outside] + Cl- [outside] + beta-Alanine [outside]
